MNXR162308: reaction in the MetaNetX namespace

Reaction: 4-amino-2-methyl-5-(diphosphooxymethyl)pyrimidine (MNXM1101289) + 5'-deoxyadenosine (MNXM1103313) + formate (MNXM39) + CO (MNXM726637) + L-methionine (MNXM738804) = 5-amino-1-(5-phospho-beta-D-ribosyl)imidazole (MNXM1105983) + S-adenosyl-L-methionine (MNXM1363767)
Not balanced or not checked.
Compounds:
- 4-amino-2-methyl-5-(diphosphooxymethyl)pyrimidine (MNXM1101289; chebi:57841), C6H8N3O7P2, charge -3, SMILES CC1=NC(N)=C(COP(=O)([O-])OP(=O)([O-])[O-])C=N1
- 5'-deoxyadenosine (MNXM1103313; chebi:17319), C10H13N5O3, charge 0, SMILES C[C@H]1O[C@@H](N2C=NC3=C2N=CN=C3N)[C@H](O)[C@@H]1O
- formate (MNXM39; chebi:15740), CHO2, charge -1, SMILES [H]C(=O)[O-]
- CO (MNXM726637; chebi:17245), CO, charge 0, SMILES [C-]#[O+]
- L-methionine (MNXM738804; chebi:57844), C5H11NO2S, charge 0, SMILES CSCC[C@H]([NH3+])C(=O)[O-]
- 5-amino-1-(5-phospho-beta-D-ribosyl)imidazole (MNXM1105983; chebi:137981), C8H13N3O7P, charge -1, SMILES NC1=C[NH+]=CN1[C@@H]1O[C@H](COP(=O)([O-])[O-])[C@@H](O)[C@H]1O
- S-adenosyl-L-methionine (MNXM1363767; chebi:59789), C15H23N6O5S, charge 1, SMILES C[S+](CC[C@H]([NH3+])C(=O)[O-])C[C@H]1O[C@@H](N2C=NC3=C2N=CN=C3N)[C@H](O)[C@@H]1O

The same reaction in each source database:
- BiGG PPS5: 2-Methyl-4-amino-5-hydroxymethylpyrimidine diphosphate + 5'-Deoxyadenosine + Formate + L-Methionine + Carbon monoxide = 5-amino-1-(5-phospho-D-ribosyl)imidazole + S-Adenosyl-L-methionine
